Reaction: UDP (MNXM1102128) + Cyanidin 3-O-(2-O-beta-D-glucuronosyl)-beta-D-glucoside (MNXM1368884) + H(+) (MNXM1) = UDP-alpha-D-glucuronate (MNXM1104890) + Cyanidin 3-O-glucoside (MNXM1371016)
Mass and charge balanced.
Compounds:
- UDP (MNXM1102128; chebi:58223), C9H11N2O12P2, charge -3, SMILES O=C1C=CN([C@@H]2O[C@H](COP(=O)([O-])OP(=O)([O-])[O-])[C@@H](O)[C@H]2O)C(=O)N1
- Cyanidin 3-O-(2-O-beta-D-glucuronosyl)-beta-D-glucoside (MNXM1368884; seedM:cpd21008), C27H27O17, charge -1, SMILES O=C1C=C(O)C=C2OC(C3=CC=C(O)C(O)=C3)=C(O[C@@H]3O[C@H](CO)[C@@H](O)[C@H](O)[C@H]3O[C@@H]3O[C@H](C(=O)[O-])[C@@H](O)[C@H](O)[C@H]3O)C=C12
- H(+) (MNXM1; mnx:PROTON), H, charge 1, SMILES [H+]
- UDP-alpha-D-glucuronate (MNXM1104890; chebi:58052), C15H19N2O18P2, charge -3, SMILES O=C1C=CN([C@@H]2O[C@H](COP(=O)([O-])OP(=O)([O-])O[C@H]3O[C@H](C(=O)[O-])[C@@H](O)[C@H](O)[C@H]3O)[C@@H](O)[C@H]2O)C(=O)N1
- Cyanidin 3-O-glucoside (MNXM1371016; seedM:cpd05511), C21H20O11, charge 0, SMILES O=C1C=C(O)C=C2OC(C3=CC=C(O)C(O)=C3)=C(O[C@@H]3O[C@H](CO)[C@@H](O)[C@H](O)[C@H]3O)C=C12

The same reaction in each source database:
- ModelSEED: UDPglucuronate + Cyanidin 3-O-glucoside = UDP + Cyanidin 3-O-(2-O-beta-D-glucuronosyl)-beta-D-glucoside
- ModelSEED: UDPglucuronate + Cyanidin 3-O-glucoside = UDP + cyanidin 3-O-beta-(2-O-beta-D-glucuronosyl)-beta-D-glucoside

Names: UDP-D-glucuronate:cyanidin-3-O-beta-glucoside 2-O-beta-glucuronosyltransferase; R09635; UDP-glucuronic acid:anthocyanin glucuronosyltransferase; BpUGAT; BpUGT94B1; RXN-11756.c; UDP-glucuronic acid:anthocyanidin 3-glucoside 2'-O-beta-glucuronosyltransferase; cyanidin-3-O-glucoside 2-O-glucuronosyltransferase; cyanidin-3-O-glucoside 2''-O-glucuronosyltransferase
EC numbers: 2.4.1.254 (cyanidin-3-O-glucoside 2''-O-glucuronosyltransferase)
Source identifiers: ModelSEED rxn16479, ModelSEED rxn22112
MetaNetX MNXR196269
